Organism: Homo sapiens

Steps:

Reaction 1: ZBP1 binds cytosolic DNA
ZBP1(DAI) binds to double-stranded DNA in vitro and in vivo (Wang ZC et al 2008; Takaoka A et al 2007). N-teminus of ZBP1 contains two Z-DNA (Zalpha and Zbeta) and one B-DNA binding domains (D3 region). D3 region mediates initial binding of ZBP1 to DNA with subsequent stabilization provided by the Zalpha and Zbeta domains. All tree DNA-binding domains are required for ZBP1 full activation (Wang ZC et al 2008).
ZBP1 was reported to form multimer upon DNA binding that might facilitate innate immune responces (Wang ZC et al 2008; Ha SC et al 2008).
Reaction: 2 ZBP1 + ZBP1 ligand → dsDNA:ZBP1
Takes place in: cytosol
Where:
  ZBP1 ligand = any of HCMV dsDNA, HSV2 dsDNA
  dsDNA:ZBP1 = complex of ZBP1:ZBP1, ZBP1 ligand
  ZBP1:ZBP1 = complex of 2 ZBP1
PMID: 18375758, 17618271, 21471454, 19095800
Leads on, in another pathway, to: Recruitment TBK1 to dsDNA:ZBP1 followed by its activation; ZBP1(DAI) recruits RIP1 and RIP3

Members (sub-pathways included) (21): CHUK, DHX9, DTX4, IKBKB, IKBKG, IRF3, MYD88, NFKB1, NFKB2, NFKBIA, NFKBIB, NKIRAS1, NKIRAS2, NLRP4, RELA, RIPK1, RIPK3, TBK1, TICAM1, TLR3, ZBP1

Name of the pathway: ZBP1(DAI) mediated induction of type I IFNs
Reactome R-HSA-1606322

Parent pathway: Cytosolic sensors of pathogen-associated DNA
Contains the pathways:
- RIP-mediated NFkB activation via ZBP1
- IRF3 mediated activation of type 1 IFN

Z-DNA-binding protein-1 (ZBP1), also known as, DNA-dependent activator of IFN-regulatory factors (DAI) was reported to initiate innate immune responses in murine L929 cells upon stimulation by multiple types of exogenously added DNA (Takaoka A et al 2007). Human cytomegalovirus (HCMV) was shown to stimulate ZBP1-mediated induction of IRF3 in human foreskin (DeFilippis VR et al 2010). ZBP1 was also implicated in activation of NF-kappaB pathways in human embryonic kidney HEK293T cells (Kaiser WJ et al 2008, Rebsamen M et al 2009). However, the role and importance ofZBP1 as dsDNA sensor remain controversial, since knocking down ZBP1 expression in other human or murine cell types by siRNA had very little effect on cellular responses to cytosolic DNA, suggesting the presence of alternative pathway (Wang ZC et al 2008, Lippmann J et al 2008). Tissue-specific expression of human ZBP1 also suggests that ZBP1 may function in cell-type specific way (Rothenburg S et al 2002).
PMID: 18941233, 11842111, 19846511, 19590578, 18375758, 17618271, 18771559